Organism: Wolbachia pipientis wMel

Member: Ubiquinone/menaquinone biosynthesis C-methyltransferase UbiE, gene ubiE (WD_0393), UniProt Q73HZ4, EC 2.1.1.163, 2.1.1.201
  a 2-demethylmenaquinol + S-adenosyl-L-methionine = a menaquinol + S-adenosyl-L-homocysteine + H(+) [RHEA:42640]
  a 2-methoxy-6-(all-trans-polyprenyl)benzene-1,4-diol + S-adenosyl-L-methionine = a 5-methoxy-2-methyl-3-(all-trans-polyprenyl)benzene-1,4-diol + S-adenosyl-L-homocysteine + H(+) [RHEA:28286]
  Function: Methyltransferase required for the conversion of demethylmenaquinol (DMKH2) to menaquinol (MKH2) and the conversion of 2-polyprenyl-6-methoxy-1,4-benzoquinol (DDMQH2) to 2-polyprenyl-3-methyl-6-methoxy-1,4-benzoquinol (DMQH2).
  Evidence for the pathway: by sequence model

Pathway: ubiquinone biosynthesis (cofactor biosynthesis) in Wolbachia pipientis wMel.
